alpha-D-glucose-1-phosphate:alpha-D-glucose-1-phosphate 4-alpha-D-glucosyltransferase
KEGG reaction R06061

## Equation
2 D-Glucose 1-phosphate <=> Maltose + 2 Orthophosphate

## Compounds
  Orthophosphate (C00009, H3PO4)
  D-Glucose 1-phosphate (C00103, C6H13O9P)

## Enzymes
  maltose synthase (EC 2.4.1.139)

## Comment
  Same as: R00957
